Pectins (part 1 of 10)
Mus musculus, Comparative Toxicogenomics Database, MeSH D010368

Interactions in context:
- [perfluorooctane sulfonic acid co-treated with Pectins] results in increased expression of A2ML1 mRNA (PMID 36331819)
- [perfluorooctane sulfonic acid co-treated with Pectins] results in increased expression of AAED1 mRNA (PMID 36331819)
- [perfluorooctane sulfonic acid co-treated with Pectins] results in decreased expression of AARS1 mRNA (PMID 36331819)
- [perfluorooctane sulfonic acid co-treated with Pectins] results in decreased expression of AATK mRNA (PMID 36331819)
- [perfluorooctane sulfonic acid co-treated with Pectins] results in decreased expression of ABCA2 mRNA (PMID 36331819)
- [perfluorooctane sulfonic acid co-treated with Pectins] results in decreased expression of ABCA3 mRNA (PMID 36331819)
- [perfluorooctane sulfonic acid co-treated with Pectins] results in decreased expression of ABCA8A mRNA (PMID 36331819)
- [perfluorooctane sulfonic acid co-treated with Pectins] results in increased expression of ABCA8B mRNA (PMID 36331819)
- [perfluorooctane sulfonic acid co-treated with Pectins] results in increased expression of ABCB1A mRNA (PMID 36331819)
- [perfluorooctane sulfonic acid co-treated with Pectins] results in increased expression of ABCC3 mRNA (PMID 36331819)
- [perfluorooctane sulfonic acid co-treated with Pectins] results in increased expression of ABCC4 mRNA (PMID 36331819)
- [perfluorooctane sulfonic acid co-treated with Pectins] results in decreased expression of ABCF2 mRNA (PMID 36331819)
- [perfluorooctane sulfonic acid co-treated with Pectins] results in increased expression of ABHD11 mRNA (PMID 36331819)
- [perfluorooctane sulfonic acid co-treated with Pectins] results in increased expression of ABHD17A mRNA (PMID 36331819)
- [perfluorooctane sulfonic acid co-treated with Pectins] results in increased expression of ABHD3 mRNA (PMID 36331819)
- [perfluorooctane sulfonic acid co-treated with Pectins] results in increased expression of ABHD4 mRNA (PMID 36331819)
- [perfluorooctane sulfonic acid co-treated with Pectins] results in increased expression of ABHD5 mRNA (PMID 36331819)
- [perfluorooctane sulfonic acid co-treated with Pectins] results in increased expression of ABHD6 mRNA (PMID 36331819)
- [perfluorooctane sulfonic acid co-treated with Pectins] results in decreased expression of ABLIM3 mRNA (PMID 36331819)
- [perfluorooctane sulfonic acid co-treated with Pectins] results in decreased expression of ABTB2 mRNA (PMID 36331819)
- [perfluorooctane sulfonic acid co-treated with Pectins] results in increased expression of ACAA1B mRNA (PMID 36331819)
- [perfluorooctane sulfonic acid co-treated with Pectins] results in increased expression of ACACA mRNA (PMID 36331819)
- [perfluorooctane sulfonic acid co-treated with Pectins] results in increased expression of ACAD10 mRNA (PMID 36331819)
- [perfluorooctane sulfonic acid co-treated with Pectins] results in increased expression of ACAD12 mRNA (PMID 36331819)
- [perfluorooctane sulfonic acid co-treated with Pectins] results in increased expression of ACADL mRNA (PMID 36331819)
- [perfluorooctane sulfonic acid co-treated with Pectins] results in increased expression of ACADM mRNA (PMID 36331819)
- [perfluorooctane sulfonic acid co-treated with Pectins] results in decreased expression of ACADSB mRNA (PMID 36331819)
- [perfluorooctane sulfonic acid co-treated with Pectins] results in decreased expression of ACIN1 mRNA (PMID 36331819)
- [perfluorooctane sulfonic acid co-treated with Pectins] results in increased expression of ACMSD mRNA (PMID 36331819)
- [perfluorooctane sulfonic acid co-treated with Pectins] results in decreased expression of ACNAT1 mRNA (PMID 36331819)
- [perfluorooctane sulfonic acid co-treated with Pectins] results in decreased expression of ACNAT2 mRNA (PMID 36331819)
- [perfluorooctane sulfonic acid co-treated with Pectins] results in increased expression of ACOT13 mRNA (PMID 36331819)
- [perfluorooctane sulfonic acid co-treated with Pectins] results in increased expression of ACOT2 mRNA (PMID 36331819)
- [perfluorooctane sulfonic acid co-treated with Pectins] results in increased expression of ACOX1 mRNA (PMID 36331819)
- [perfluorooctane sulfonic acid co-treated with Pectins] results in increased expression of ACSL4 mRNA (PMID 36331819)
- [perfluorooctane sulfonic acid co-treated with Pectins] results in increased expression of ACTA2 mRNA (PMID 36331819)
- [perfluorooctane sulfonic acid co-treated with Pectins] results in increased expression of ACTN3 mRNA (PMID 36331819)
- [perfluorooctane sulfonic acid co-treated with Pectins] results in increased expression of ACVR1B mRNA (PMID 36331819)
- [perfluorooctane sulfonic acid co-treated with Pectins] results in increased expression of ACYP2 mRNA (PMID 36331819)
- [perfluorooctane sulfonic acid co-treated with Pectins] results in increased expression of ADAM10 mRNA (PMID 36331819)
- [perfluorooctane sulfonic acid co-treated with Pectins] results in increased expression of ADAM11 mRNA (PMID 36331819)
- [perfluorooctane sulfonic acid co-treated with Pectins] results in decreased expression of ADAM23 mRNA (PMID 36331819)
- [perfluorooctane sulfonic acid co-treated with Pectins] results in increased expression of ADAMTS14 mRNA (PMID 36331819)
- [perfluorooctane sulfonic acid co-treated with Pectins] results in decreased expression of ADAR mRNA (PMID 36331819)
- [perfluorooctane sulfonic acid co-treated with Pectins] results in decreased expression of ADGRF1 mRNA (PMID 36331819)
- [perfluorooctane sulfonic acid co-treated with Pectins] results in increased expression of ADGRG2 mRNA (PMID 36331819)
- [perfluorooctane sulfonic acid co-treated with Pectins] results in decreased expression of ADGRV1 mRNA (PMID 36331819)
- [perfluorooctane sulfonic acid co-treated with Pectins] results in increased expression of ADH1 mRNA (PMID 36331819)
- [perfluorooctane sulfonic acid co-treated with Pectins] results in decreased expression of ADH7 mRNA (PMID 36331819)
- [perfluorooctane sulfonic acid co-treated with Pectins] results in increased expression of ADHFE1 mRNA (PMID 36331819)
- [perfluorooctane sulfonic acid co-treated with Pectins] results in increased expression of ADORA1 mRNA (PMID 36331819)
- [perfluorooctane sulfonic acid co-treated with Pectins] results in increased expression of ADSS1 mRNA (PMID 36331819)
- [perfluorooctane sulfonic acid co-treated with Pectins] results in increased expression of ADSS2 mRNA (PMID 36331819)
- [perfluorooctane sulfonic acid co-treated with Pectins] results in increased expression of AEBP2 mRNA (PMID 36331819)
- [perfluorooctane sulfonic acid co-treated with Pectins] results in decreased expression of AFM mRNA (PMID 36331819)
- [perfluorooctane sulfonic acid co-treated with Pectins] results in increased expression of AGA mRNA (PMID 36331819)
- [perfluorooctane sulfonic acid co-treated with Pectins] results in decreased expression of AGGF1 mRNA (PMID 36331819)
- [perfluorooctane sulfonic acid co-treated with Pectins] results in decreased expression of AGO1 mRNA (PMID 36331819)
- [perfluorooctane sulfonic acid co-treated with Pectins] results in decreased expression of AGPAT2 mRNA (PMID 36331819)
- [perfluorooctane sulfonic acid co-treated with Pectins] results in increased expression of AGPAT5 mRNA (PMID 36331819)
- [perfluorooctane sulfonic acid co-treated with Pectins] results in decreased expression of AGRN mRNA (PMID 36331819)
- [perfluorooctane sulfonic acid co-treated with Pectins] results in decreased expression of AGTR1A mRNA (PMID 36331819)
- [perfluorooctane sulfonic acid co-treated with Pectins] results in decreased expression of AGXT mRNA (PMID 36331819)
- [perfluorooctane sulfonic acid co-treated with Pectins] results in increased expression of AGXT2 mRNA (PMID 36331819)
- [perfluorooctane sulfonic acid co-treated with Pectins] results in decreased expression of AHSG mRNA (PMID 36331819)
- [perfluorooctane sulfonic acid co-treated with Pectins] results in increased expression of AIDA mRNA (PMID 36331819)
- [perfluorooctane sulfonic acid co-treated with Pectins] results in increased expression of AIG1 mRNA (PMID 36331819)
- [perfluorooctane sulfonic acid co-treated with Pectins] results in increased expression of AJAP1 mRNA (PMID 36331819)
- [perfluorooctane sulfonic acid co-treated with Pectins] results in increased expression of AJUBA mRNA (PMID 36331819)
- [perfluorooctane sulfonic acid co-treated with Pectins] results in decreased expression of AKAP1 mRNA (PMID 36331819)
- [perfluorooctane sulfonic acid co-treated with Pectins] results in decreased expression of AKAP13 mRNA (PMID 36331819)
- [perfluorooctane sulfonic acid co-treated with Pectins] results in increased expression of AKIP1 mRNA (PMID 36331819)
- [perfluorooctane sulfonic acid co-treated with Pectins] results in increased expression of AKR1A1 mRNA (PMID 36331819)
- [perfluorooctane sulfonic acid co-treated with Pectins] results in increased expression of AKR1B7 mRNA (PMID 36331819)
- [perfluorooctane sulfonic acid co-treated with Pectins] results in increased expression of AKR1C14 mRNA (PMID 36331819)
- [perfluorooctane sulfonic acid co-treated with Pectins] results in increased expression of AKR1C19 mRNA (PMID 36331819)
- [perfluorooctane sulfonic acid co-treated with Pectins] results in decreased expression of AKR1C20 mRNA (PMID 36331819)
- [perfluorooctane sulfonic acid co-treated with Pectins] results in decreased expression of AKR1C6 mRNA (PMID 36331819)
- [perfluorooctane sulfonic acid co-treated with Pectins] results in increased expression of AKR1D1 mRNA (PMID 36331819)
- [perfluorooctane sulfonic acid co-treated with Pectins] results in increased expression of AKR1E1 mRNA (PMID 36331819)
- [perfluorooctane sulfonic acid co-treated with Pectins] results in decreased expression of ALB mRNA (PMID 36331819)
- [perfluorooctane sulfonic acid co-treated with Pectins] results in increased expression of ALDH1A1 mRNA (PMID 36331819)
- [perfluorooctane sulfonic acid co-treated with Pectins] results in increased expression of ALDH1A7 mRNA (PMID 36331819)
- [perfluorooctane sulfonic acid co-treated with Pectins] results in decreased expression of ALDH2 mRNA (PMID 36331819)
- [perfluorooctane sulfonic acid co-treated with Pectins] results in increased expression of ALDH3A2 mRNA (PMID 36331819)
- [perfluorooctane sulfonic acid co-treated with Pectins] results in increased expression of ALDH6A1 mRNA (PMID 36331819)
- [perfluorooctane sulfonic acid co-treated with Pectins] results in increased expression of ALDH7A1 mRNA (PMID 36331819)
- [perfluorooctane sulfonic acid co-treated with Pectins] results in increased expression of ALDH9A1 mRNA (PMID 36331819)
- [perfluorooctane sulfonic acid co-treated with Pectins] results in increased expression of ALDOA mRNA (PMID 36331819)
- [perfluorooctane sulfonic acid co-treated with Pectins] results in increased expression of ALG9 mRNA (PMID 36331819)
- [perfluorooctane sulfonic acid co-treated with Pectins] results in decreased expression of ALKBH4 mRNA (PMID 36331819)
- [perfluorooctane sulfonic acid co-treated with Pectins] results in increased expression of ALPL mRNA (PMID 36331819)
- [perfluorooctane sulfonic acid co-treated with Pectins] results in decreased expression of ALS2 mRNA (PMID 36331819)
- [perfluorooctane sulfonic acid co-treated with Pectins] results in decreased expression of ALYREF mRNA (PMID 36331819)
- [perfluorooctane sulfonic acid co-treated with Pectins] results in decreased expression of AMDHD1 mRNA (PMID 36331819)
- [perfluorooctane sulfonic acid co-treated with Pectins] results in decreased expression of AMIGO1 mRNA (PMID 36331819)
- [perfluorooctane sulfonic acid co-treated with Pectins] results in decreased expression of AMMECR1 mRNA (PMID 36331819)
- [perfluorooctane sulfonic acid co-treated with Pectins] results in increased expression of AMN mRNA (PMID 36331819)
- [perfluorooctane sulfonic acid co-treated with Pectins] results in decreased expression of AMY1 mRNA (PMID 36331819)
- [perfluorooctane sulfonic acid co-treated with Pectins] results in decreased expression of ANG mRNA (PMID 36331819)
- [perfluorooctane sulfonic acid co-treated with Pectins] results in increased expression of ANGPT2 mRNA (PMID 36331819)
- [perfluorooctane sulfonic acid co-treated with Pectins] results in increased expression of ANGPTL3 mRNA (PMID 36331819)
- [perfluorooctane sulfonic acid co-treated with Pectins] results in decreased expression of ANK mRNA (PMID 36331819)
- [perfluorooctane sulfonic acid co-treated with Pectins] results in increased expression of ANK3 mRNA (PMID 36331819)
- [perfluorooctane sulfonic acid co-treated with Pectins] results in decreased expression of ANKRD2 mRNA (PMID 36331819)
- [perfluorooctane sulfonic acid co-treated with Pectins] results in increased expression of ANKRD40CL mRNA (PMID 36331819)
- [perfluorooctane sulfonic acid co-treated with Pectins] results in decreased expression of ANKS1 mRNA (PMID 36331819)
- [perfluorooctane sulfonic acid co-treated with Pectins] results in decreased expression of ANKS3 mRNA (PMID 36331819)
- [perfluorooctane sulfonic acid co-treated with Pectins] results in increased expression of ANO10 mRNA (PMID 36331819)
- [perfluorooctane sulfonic acid co-treated with Pectins] results in increased expression of ANTXR2 mRNA (PMID 36331819)
- [perfluorooctane sulfonic acid co-treated with Pectins] results in increased expression of ANXA1 mRNA (PMID 36331819)
- [perfluorooctane sulfonic acid co-treated with Pectins] results in increased expression of ANXA13 mRNA (PMID 36331819)
- [perfluorooctane sulfonic acid co-treated with Pectins] results in increased expression of ANXA2 mRNA (PMID 36331819)
- [perfluorooctane sulfonic acid co-treated with Pectins] results in increased expression of ANXA5 mRNA (PMID 36331819)
- [perfluorooctane sulfonic acid co-treated with Pectins] results in increased expression of ANXA7 mRNA (PMID 36331819)
- [perfluorooctane sulfonic acid co-treated with Pectins] results in increased expression of AOX1 mRNA (PMID 36331819)
- [perfluorooctane sulfonic acid co-treated with Pectins] results in decreased expression of AOX3 mRNA (PMID 36331819)
- [perfluorooctane sulfonic acid co-treated with Pectins] results in increased expression of AP1AR mRNA (PMID 36331819)
- [perfluorooctane sulfonic acid co-treated with Pectins] results in increased expression of AP3S1 mRNA (PMID 36331819)
- [perfluorooctane sulfonic acid co-treated with Pectins] results in increased expression of AP3S2 mRNA (PMID 36331819)
- [perfluorooctane sulfonic acid co-treated with Pectins] results in decreased expression of APC mRNA (PMID 36331819)
- [perfluorooctane sulfonic acid co-treated with Pectins] results in decreased expression of APOA1 mRNA (PMID 36331819)
- [perfluorooctane sulfonic acid co-treated with Pectins] results in decreased expression of APOA4 mRNA (PMID 36331819)
- [perfluorooctane sulfonic acid co-treated with Pectins] results in decreased expression of APOA5 mRNA (PMID 36331819)
- [perfluorooctane sulfonic acid co-treated with Pectins] results in decreased expression of APOB mRNA (PMID 36331819)
- [perfluorooctane sulfonic acid co-treated with Pectins] results in decreased expression of APOF mRNA (PMID 36331819)
- [perfluorooctane sulfonic acid co-treated with Pectins] results in decreased expression of APOH mRNA (PMID 36331819)
- [perfluorooctane sulfonic acid co-treated with Pectins] results in decreased expression of APOL9A mRNA (PMID 36331819)
- [perfluorooctane sulfonic acid co-treated with Pectins] results in decreased expression of APOL9B mRNA (PMID 36331819)
- [perfluorooctane sulfonic acid co-treated with Pectins] results in decreased expression of APOM mRNA (PMID 36331819)
- [perfluorooctane sulfonic acid co-treated with Pectins] results in decreased expression of APON mRNA (PMID 36331819)
- [perfluorooctane sulfonic acid co-treated with Pectins] results in increased expression of APOO mRNA (PMID 36331819)
- [perfluorooctane sulfonic acid co-treated with Pectins] results in increased expression of APOOL mRNA (PMID 36331819)
- [perfluorooctane sulfonic acid co-treated with Pectins] results in decreased expression of APP mRNA (PMID 36331819)
- [perfluorooctane sulfonic acid co-treated with Pectins] results in increased expression of APRT mRNA (PMID 36331819)
- [perfluorooctane sulfonic acid co-treated with Pectins] results in increased expression of APTX mRNA (PMID 36331819)
- [perfluorooctane sulfonic acid co-treated with Pectins] results in increased expression of AQP7 mRNA (PMID 36331819)
- [perfluorooctane sulfonic acid co-treated with Pectins] results in decreased expression of AQP9 mRNA (PMID 36331819)
- [perfluorooctane sulfonic acid co-treated with Pectins] results in decreased expression of ARAP3 mRNA (PMID 36331819)
- [perfluorooctane sulfonic acid co-treated with Pectins] results in decreased expression of ARCN1 mRNA (PMID 36331819)
- [perfluorooctane sulfonic acid co-treated with Pectins] results in decreased expression of ARHGAP24 mRNA (PMID 36331819)
- [perfluorooctane sulfonic acid co-treated with Pectins] results in decreased expression of ARHGAP26 mRNA (PMID 36331819)
- [perfluorooctane sulfonic acid co-treated with Pectins] results in decreased expression of ARHGAP32 mRNA (PMID 36331819)
- [perfluorooctane sulfonic acid co-treated with Pectins] results in decreased expression of ARHGAP35 mRNA (PMID 36331819)
- [perfluorooctane sulfonic acid co-treated with Pectins] results in increased expression of ARHGDIA mRNA (PMID 36331819)
- [perfluorooctane sulfonic acid co-treated with Pectins] results in decreased expression of ARHGEF10L mRNA (PMID 36331819)
- [perfluorooctane sulfonic acid co-treated with Pectins] results in increased expression of ARHGEF16 mRNA (PMID 36331819)
- [perfluorooctane sulfonic acid co-treated with Pectins] results in decreased expression of ARHGEF18 mRNA (PMID 36331819)
- [perfluorooctane sulfonic acid co-treated with Pectins] results in increased expression of ARHGEF7 mRNA (PMID 36331819)
- [perfluorooctane sulfonic acid co-treated with Pectins] results in increased expression of ARL13B mRNA (PMID 36331819)
- [perfluorooctane sulfonic acid co-treated with Pectins] results in increased expression of ARL2 mRNA (PMID 36331819)
- [perfluorooctane sulfonic acid co-treated with Pectins] results in increased expression of ARL2BP mRNA (PMID 36331819)
- [perfluorooctane sulfonic acid co-treated with Pectins] results in decreased expression of ARL5A mRNA (PMID 36331819)
- [perfluorooctane sulfonic acid co-treated with Pectins] results in increased expression of ARMC9 mRNA (PMID 36331819)
- [perfluorooctane sulfonic acid co-treated with Pectins] results in decreased expression of ARNTL mRNA (PMID 36331819)
- [perfluorooctane sulfonic acid co-treated with Pectins] results in increased expression of ARPP19 mRNA (PMID 36331819)
- [perfluorooctane sulfonic acid co-treated with Pectins] results in decreased expression of ARSG mRNA (PMID 36331819)
- [perfluorooctane sulfonic acid co-treated with Pectins] results in increased expression of ARSK mRNA (PMID 36331819)
- [perfluorooctane sulfonic acid co-treated with Pectins] results in decreased expression of ASAP2 mRNA (PMID 36331819)
- [perfluorooctane sulfonic acid co-treated with Pectins] results in decreased expression of ASB8 mRNA (PMID 36331819)
- [perfluorooctane sulfonic acid co-treated with Pectins] results in increased expression of ASCC1 mRNA (PMID 36331819)
- [perfluorooctane sulfonic acid co-treated with Pectins] results in decreased expression of ASIC1 mRNA (PMID 36331819)
- [perfluorooctane sulfonic acid co-treated with Pectins] results in increased expression of ASNS mRNA (PMID 36331819)
- [perfluorooctane sulfonic acid co-treated with Pectins] results in decreased expression of ASPDH mRNA (PMID 36331819)
- [perfluorooctane sulfonic acid co-treated with Pectins] results in decreased expression of ASPG mRNA (PMID 36331819)
- [perfluorooctane sulfonic acid co-treated with Pectins] results in increased expression of ASPM mRNA (PMID 36331819)
- [perfluorooctane sulfonic acid co-treated with Pectins] results in increased expression of ASRGL1 mRNA (PMID 36331819)
- [perfluorooctane sulfonic acid co-treated with Pectins] results in increased expression of ATAD3A mRNA (PMID 36331819)
- [perfluorooctane sulfonic acid co-treated with Pectins] results in decreased expression of ATF5 mRNA (PMID 36331819)
- [perfluorooctane sulfonic acid co-treated with Pectins] results in decreased expression of ATF6B mRNA (PMID 36331819)
- [perfluorooctane sulfonic acid co-treated with Pectins] results in increased expression of ATIC mRNA (PMID 36331819)
- [perfluorooctane sulfonic acid co-treated with Pectins] results in decreased expression of ATL2 mRNA (PMID 36331819)
- [perfluorooctane sulfonic acid co-treated with Pectins] results in increased expression of ATOX1 mRNA (PMID 36331819)
- [perfluorooctane sulfonic acid co-treated with Pectins] results in decreased expression of ATP1B3 mRNA (PMID 36331819)
- [perfluorooctane sulfonic acid co-treated with Pectins] results in increased expression of ATP23 mRNA (PMID 36331819)
- [perfluorooctane sulfonic acid co-treated with Pectins] results in decreased expression of ATP4A mRNA (PMID 36331819)
- [perfluorooctane sulfonic acid co-treated with Pectins] results in increased expression of ATP5F1C mRNA (PMID 36331819)
- [perfluorooctane sulfonic acid co-treated with Pectins] results in increased expression of ATP5IF1 mRNA (PMID 36331819)
- [perfluorooctane sulfonic acid co-treated with Pectins] results in increased expression of ATP5MG mRNA (PMID 36331819)
- [perfluorooctane sulfonic acid co-treated with Pectins] results in increased expression of ATP5PB mRNA (PMID 36331819)
- [perfluorooctane sulfonic acid co-treated with Pectins] results in increased expression of ATP6V0D2 mRNA (PMID 36331819)
- [perfluorooctane sulfonic acid co-treated with Pectins] results in increased expression of ATP6V0E mRNA (PMID 36331819)
- [perfluorooctane sulfonic acid co-treated with Pectins] results in increased expression of ATP9A mRNA (PMID 36331819)
- [perfluorooctane sulfonic acid co-treated with Pectins] results in decreased expression of ATXN7 mRNA (PMID 36331819)
- [perfluorooctane sulfonic acid co-treated with Pectins] results in decreased expression of ATXN7L3B mRNA (PMID 36331819)
- [perfluorooctane sulfonic acid co-treated with Pectins] results in increased expression of AUH mRNA (PMID 36331819)
- [perfluorooctane sulfonic acid co-treated with Pectins] results in increased expression of AUP1 mRNA (PMID 36331819)
- [perfluorooctane sulfonic acid co-treated with Pectins] results in decreased expression of AVEN mRNA (PMID 36331819)
- [perfluorooctane sulfonic acid co-treated with Pectins] results in increased expression of AVPI1 mRNA (PMID 36331819)
- [perfluorooctane sulfonic acid co-treated with Pectins] results in decreased expression of AVPR1A mRNA (PMID 36331819)
- [perfluorooctane sulfonic acid co-treated with Pectins] results in decreased expression of AXIN2 mRNA (PMID 36331819)
- [perfluorooctane sulfonic acid co-treated with Pectins] results in decreased expression of B3GALT9 mRNA (PMID 36331819)
- [perfluorooctane sulfonic acid co-treated with Pectins] results in decreased expression of B3GLCT mRNA (PMID 36331819)
- [perfluorooctane sulfonic acid co-treated with Pectins] results in increased expression of B3GNT5 mRNA (PMID 36331819)
- [perfluorooctane sulfonic acid co-treated with Pectins] results in decreased expression of B3GNT8 mRNA (PMID 36331819)
- [perfluorooctane sulfonic acid co-treated with Pectins] results in decreased expression of B4GALT1 mRNA (PMID 36331819)
- [perfluorooctane sulfonic acid co-treated with Pectins] results in increased expression of B4GALT5 mRNA (PMID 36331819)
- [perfluorooctane sulfonic acid co-treated with Pectins] results in increased expression of B9D1 mRNA (PMID 36331819)
- [perfluorooctane sulfonic acid co-treated with Pectins] results in decreased expression of B9D2 mRNA (PMID 36331819)
- [perfluorooctane sulfonic acid co-treated with Pectins] results in decreased expression of BACE1 mRNA (PMID 36331819)
- [perfluorooctane sulfonic acid co-treated with Pectins] results in decreased expression of BAG3 mRNA (PMID 36331819)
- [perfluorooctane sulfonic acid co-treated with Pectins] results in increased expression of BAK1 mRNA (PMID 36331819)
- [perfluorooctane sulfonic acid co-treated with Pectins] results in decreased expression of BCL6 mRNA (PMID 36331819)
- [perfluorooctane sulfonic acid co-treated with Pectins] results in decreased expression of BCL9L mRNA (PMID 36331819)
- [perfluorooctane sulfonic acid co-treated with Pectins] results in decreased expression of BCO1 mRNA (PMID 36331819)
- [perfluorooctane sulfonic acid co-treated with Pectins] results in decreased expression of BCR mRNA (PMID 36331819)
- [perfluorooctane sulfonic acid co-treated with Pectins] results in decreased expression of BDH1 mRNA (PMID 36331819)
- [perfluorooctane sulfonic acid co-treated with Pectins] results in increased expression of BEX4 mRNA (PMID 36331819)
- [perfluorooctane sulfonic acid co-treated with Pectins] results in increased expression of BHLHB9 mRNA (PMID 36331819)
- [perfluorooctane sulfonic acid co-treated with Pectins] results in increased expression of BID mRNA (PMID 36331819)
- [perfluorooctane sulfonic acid co-treated with Pectins] results in increased expression of BLVRB mRNA (PMID 36331819)
- [perfluorooctane sulfonic acid co-treated with Pectins] results in decreased expression of BMP1 mRNA (PMID 36331819)
- [perfluorooctane sulfonic acid co-treated with Pectins] results in decreased expression of BMP10 mRNA (PMID 36331819)
- [perfluorooctane sulfonic acid co-treated with Pectins] results in increased expression of BMP8B mRNA (PMID 36331819)
- [perfluorooctane sulfonic acid co-treated with Pectins] results in decreased expression of BMS1 mRNA (PMID 36331819)
- [perfluorooctane sulfonic acid co-treated with Pectins] results in increased expression of BPHL mRNA (PMID 36331819)
- [perfluorooctane sulfonic acid co-treated with Pectins] results in increased expression of BPTF mRNA (PMID 36331819)
- [perfluorooctane sulfonic acid co-treated with Pectins] results in decreased expression of BRAP mRNA (PMID 36331819)
- [perfluorooctane sulfonic acid co-treated with Pectins] results in decreased expression of BRD2 mRNA (PMID 36331819)
- [perfluorooctane sulfonic acid co-treated with Pectins] results in increased expression of BRI3 mRNA (PMID 36331819)
- [perfluorooctane sulfonic acid co-treated with Pectins] results in increased expression of BRI3BP mRNA (PMID 36331819)
- [perfluorooctane sulfonic acid co-treated with Pectins] results in increased expression of BSG mRNA (PMID 36331819)
- [perfluorooctane sulfonic acid co-treated with Pectins] results in increased expression of BTBD8 mRNA (PMID 36331819)
- [perfluorooctane sulfonic acid co-treated with Pectins] results in increased expression of BTC mRNA (PMID 36331819)
- [perfluorooctane sulfonic acid co-treated with Pectins] results in decreased expression of BTG1 mRNA (PMID 36331819)
